Curated chemical-gene interactions, Comparative Toxicogenomics Database
Organism: Homo sapiens

The compound results in decreased activity of protein:
- DIO1, DIO2, DIO3 (PMID 30561685)

Interactions in context:
- the compound inhibits the reaction [[6-fluorotestosterone co-treated with Norgestrel] binds to and results in increased activity of AR protein] (PMID 33049310)
- the compound binds to and results in increased activity of ESR1 protein (PMID 33049310)
- the compound binds to and results in increased activity of ESR2 protein (PMID 33049310)
- the compound inhibits the reaction [IYD protein results in increased metabolism of Monoiodotyrosine] (PMID 33352258)
- the compound binds to and results in increased activity of NR1I2 protein (PMID 33049310)
- the compound binds to and results in increased activity of PPARG protein (PMID 33049310)
- the compound binds to and results in increased activity of THRA protein (PMID 33049310)
- the compound binds to and results in increased activity of THRB protein (PMID 33049310)

Compound: 2,2'-dihydroxy-6,6'-dinaphthyldisulfide (MeSH C018923)
